Organism: Homo sapiens

Regulation collected from pathway and interaction resources:
- Binding partners, no direction known: SMAD2 [CancerCellMap, Cui2007, HPRD, NetPath, SPIKE, Wang; PMID 14612439]; SMAD4 [CancerCellMap, Cui2007, HPRD, NetPath, SPIKE, Wang; PMID 14612439]

Intercellular roles and location: intracellular
NetPath pathways: Transforming growth factor beta (TGF-beta) receptor

Target: EID2
Identifier: Q8N6I1
Protein name: EP300-interacting inhibitor of differentiation 2